Reaction: (9Z,12Z)-octadecadienoate + Acceptor + 2 H2O = (9Z)-octadecenoate + a reduced two electron carrier + O2
Not balanced or not checked.
Compounds:
- (9Z,12Z)-octadecadienoate (MNXM1108069; chebi:30245), C18H31O2, charge -1, SMILES CCCCC/C=C\C/C=C\CCCCCCCC(=O)[O-]
- Acceptor (MNXM8975; keggC:C00028)
- H2O (WATER; mnx:WATER), H2O, charge 0, SMILES [H]O[H]
- (9Z)-octadecenoate (MNXM1364393; chebi:30823), C18H33O2, charge -1, SMILES CCCCCCCC/C=C\CCCCCCCC(=O)[O-]
- a reduced two electron carrier (MNXM36; metacycM:Donor-H2), H4*, charge 0, SMILES [H][*]([H])([H])[H]
- O2 (MNXM735438; chebi:15379), O2, charge 0, SMILES O=O

The same reaction in each source database:
- ModelSEED: O2 + Oleate + Donor-H2 = 2 H2O + Linoleate + Acceptor

Names: RXN-12776.c
EC numbers: 1.14.19.-
Source identifiers: ModelSEED rxn23171
MetaNetX MNXR176498
